A KEGG ortholog group

[Reactions catalysed]
- UDP-glucose + Cellulose <=> UDP + Cellulose (R02889)

[Pathways]
- Starch and sucrose metabolism (map00500)
- Metabolic pathways (map01100)
- Biofilm formation - Escherichia coli (map02026)

[Functional classification]
- KEGG Orthology (KO) > Brite Hierarchies > Protein families: metabolism > Glycosyltransferases
- Enzymes > 2. Transferases > 2.4  Glycosyltransferases > 2.4.1  Hexosyltransferases > 2.4.1.12  this ortholog
- Glycosyltransferases > Polysaccharide > Structural polysaccharide

This ortholog is cellulose synthase (UDP-forming).
KEGG ortholog K00694
Symbol: bcsA
EC: 2.4.1.12

[Genes in model organisms]
- Escherichia coli K-12 MG1655: bcsA

[Cross-references]
- COG: COG1215
- GO: 0016760
- TC: 4.D.3.1.2 4.D.3.1.5 4.D.3.1.6
- CAZy: GT2

[References]
- Zogaj X et al. The multicellular morphotypes of Salmonella typhimurium and Escherichia coli produce cellulose as the second component of the extracellular matrix. Mol Microbiol 39:1452-63 (2001) doi:10.1046/j.1365-2958.2001.02337.x
